A lipid-related gene of Rattus norvegicus (LIPID MAPS Proteome Database).

Summary: may play a role in glycolipid transport during spermatogenesis [RGD, Feb 2006]
KEGG pathways: Lysosome
Reactome pathways: Class A/1 (Rhodopsin-like receptors); Glycosphingolipid metabolism; GPCR ligand binding; Hemostasis; Metabolism; Metabolism of lipids and lipoproteins; Peptide ligand-binding receptors; Platelet activation, signaling and aggregation; Platelet degranulation; Response to elevated platelet cytosolic Ca2+; Signaling by GPCR; Signal Transduction; Sphingolipid metabolism
GO process: cellular response to organic substance (IEA); epithelial cell differentiation involved in prostate gland development (IEA); prostate gland growth (IEA); regulation of lipid metabolic process (IEA); regulation of MAPK cascade (IEA); sphingolipid metabolic process (IEA)
GO component: extracellular space (IEA); extracellular vesicular exosome (IEA); lysosome (IEA); mitochondrion (IEA)
Domains: Saposin; Saposin B; Saposin type A; Saposin, chordata; Saposin-like; Saposin-like type B, 1; Saposin-like type B, 2

Together, these records describe Psap, prosaposin (Rattus norvegicus).